Pathway figure: HDAC inhibitors on neuroblastoma SH-SY5Y cell differentiation into mature neurons via the Wnt signaling pathway
Paper: Effects of HDAC inhibitors on neuroblastoma SH-SY5Y cell differentiation into mature neurons via the Wnt signaling pathway. Jiyun Choi, et al. BMC Neurosci. 2023;24:28. PMC10152798, F5
Text mining of the figure suggests these Homo sapiens genes: WNT5A, WNT4, WNT11

Caption: Noncanonical Wnt signaling for neuronal differentiation with HDAC inhibitors. HDAC inhibitors activate Wnt4, Wnt5α, Wnt 11, and the Fzd receptor. Fzd activates Dvl and stimulates the Wnt/Ca2+ or Wnt/JNK pathway. In the Wnt/Ca2+pathway, activated Dvl promotes Ca2+, which stimulates PKC. In the Wnt/JNK pathway, activated Dvl promotes phosphorylated ERK and phosphorylated JNK. Finally, c-Jun, a transcription factor, binds to DNA and promotes neuronal differentiation. Here, we demonstrate that Wnt4/5α/11 can modulate Dvl/PKC signaling and the Dvl/p-ERK/p-JNK pathway for neuronal differentiation following HDAC inhibition. Orange color indicates the signaling observed in this study
